SAM-SAH regulon
Paracoccus denitrificans PD1222, RegPrecise 3

Biological process: Methionine metabolism
Effector: S-adenosylmethionine; S-adenosylhomocysteine
Regulator family: RF01727
Regulog: SAM-SAH - Rhodobacterales
Regulator type: RNA regulatory element
Size: 1 genes in 1 operons
Method: comparative genomics reconstruction; positions are relative to the first gene's start codon

Regulated operons:
Operon metK
  Element: GACCGCCACAACGGC... at -53 (score 60)
  metK (Pden_1873): S-adenosylmethionine synthetase (EC 2.5.1.6)
